CMP-3-deoxy-D-manno-octulosonate biosynthesis in Paramagnetospirillum magneticum (strain ATCC 700264 / AMB-1) (Magnetospirillum magneticum)

Class: Nucleotide-sugar biosynthesis

Sub-pathway: CMP-3-deoxy-D-manno-octulosonate from 3-deoxy-D-manno-octulosonate and CTP
Step 1 of 1: 3-deoxy-manno-octulosonate cytidylyltransferase, gene kdsB (amb4168), UniProt Q2VZK3, EC 2.7.7.38
  3-deoxy-alpha-D-manno-oct-2-ulosonate + CTP = CMP-3-deoxy-beta-D-manno-octulosonate + diphosphate [RHEA:23448]
  Location: Cytoplasm
  Function: Activates KDO (a required 8-carbon sugar) for incorporation into bacterial lipopolysaccharide in Gram-negative bacteria.
  Evidence for the pathway: by sequence model
